MXD3 (MAX dimerization protein 3)
Signalling relations curated in SPIKE. Organism: Homo sapiens.

Upstream: E2F1 activates (+) MXD3 by transcription regulation. Generated from Curie catalysis cre967 and reaction () [Calzone 2008, PMID 18319725]
Interacts with: MAGEA11 (IP) [PMID 16189514]